Relations of Homo sapiens KIFC3 in Comparative Toxicogenomics Database, through Pathway Commons
This database curates links between chemicals and genes. Its gene-to-gene pairs are inferred by rule, often only because both genes are linked to the same chemical, so the cited papers may not show a direct effect.

KIFC3 has its expression controlled by NOG [PMID 27188386]; TGFB1 [PMID 30165855].
KIFC3 is affected by 17beta-estradiol [PMID 30165855, 31614463, 32145629]; Aflatoxin B2 alpha [PMID 30157460]; Arsenic [PMID 25304211]; CGP 52608 [PMID 28238834]; Lactic Acid [PMID 30851411]; N(alpha)-methyl-L-tryptophan [PMID 31054353]; acrylamide [PMID 32763439]; aflatoxin B1 [PMID 30157460]; benzo[a]pyrene [PMID 27901495, 30157460]; benzo[a]pyrene diol epoxide I [PMID 19150397]; cadmium atom [PMID 21297354]; caffeine [PMID 35688186]; cisplatin [PMID 27392435]; clothianidin [PMID 31626844]; cyclosporin A [PMID 25562108]; dorsomorphin [PMID 27188386]; ethylparaben [PMID 37690743]; gold molecular entity [PMID 34973136]; phenylmercury acetate [PMID 26272509, 27188386]; sodium arsenite [PMID 29301061]; sunitinib [PMID 31533062]; titanium dioxide [PMID 34973136]; triclosan [PMID 30510588].
KIFC3 is in a complex with RORA.